archaetidylinositol phosphate synthase
KEGG ortholog K17884
EC: 2.7.8.39

Reactions catalysed:
  CDP-2,3-bis-(O-phytanyl)-sn-glycerol + 1D-myo-Inositol 3-phosphate <=> CMP + 1-Archaetidyl-1D-myo-inositol 3-phosphate (R10464)

Functional classification:
  KEGG Orthology (KO) > Not Included in Pathway or Brite > Unclassified: metabolism > Enzymes with EC numbers
  Enzymes > 2. Transferases > 2.7  Transferring phosphorus-containing groups > 2.7.8  Transferases for other substituted phosphate groups > 2.7.8.39  archaetidylinositol phosphate synthase

Cross-references:
  COG: COG0558

References:
  Morii H et al. A novel biosynthetic pathway of archaetidyl-myo-inositol via archaetidyl-myo-inositol phosphate from CDP-archaeol and D-glucose 6-phosphate in methanoarchaeon Methanothermobacter thermautotrophicus cells. J Biol Chem 284:30766-74 (2009) doi:10.1074/jbc.M109.034652
